Possible Homo sapiens genes, matched automatically to the figure's text: TGFB1, BAMBI, TLR4, SMAD2, SMAD3, SMAD7, HDAC1, SMAD4, HDAC2, HDAC4, SIRT1, HDAC9, EZH2

Caption: Schematic representation of the role of the best-characterized HDACs in liver fibrosis. TGFβR activation induces the phosphorylation of the SMAD2/SMAD3 complex, which binds to SMAD4 to translocate to the nucleus and regulates gene expression. Cellular responses to TGFβ are modulated in part by HDACs. HDAC2 inhibits the expression of SMAD7, a negative regulator of TGFβ signaling. HDAC4 inhibits the expression of MMPs genes, and HDAC9 appears to be involved in the expression of α-SMA and COL1A1 genes. The activation of HSCs can be enhanced by NFκB-mediated signaling, which promotes the formation of the HDAC1-p50 complexes. This complex inhibits the expression of BAMBI, which is a negative regulator of the TGFβ pathway. On the contrary, SIRT1 has an antifibrogenic role through the inhibition of the SMAD2/SMAD3/SMAD4 complex and the HMT EZH2 via lysine deacetylation.
Paper: Epigenetics in Liver Fibrosis: Could HDACs be a Therapeutic Target?. Alex Claveria-Cabello, et al. Cells. 2020 Oct;9(10):2321. PMC7589994, F1
Pathway figure: Role of the best-characterized HDACs in liver fibrosis
